MNXR206188: reaction in the MetaNetX namespace

Reaction: PMF [side 1] + L-citrulline [side 1] + L-ornithine [side 2] = PMF [side 2] + L-citrulline [side 2] + L-ornithine [side 1]
Mass and charge balanced. Transport between compartments.
Compounds:
- PMF (MNXM01; mnx:PMF), H, charge 1, SMILES [H+]
- L-citrulline (MNXM1582139; vmhM:citr_L), C6H13N3O3, charge 0, SMILES NC(=O)NCCC[C@H]([NH3+])C(=O)[O-]
- L-ornithine (MNXM741175; chebi:46911), C5H13N2O2, charge 1, SMILES [NH3+]CCC[C@H]([NH3+])C(=O)[O-]

The same reaction in each source database:
- VMH ORNt4m: h [cytosol] + Ornithine [mitochondrion] + L-citrulline [cytosol] => h [mitochondrion] + Ornithine [cytosol] + L-citrulline [mitochondrion]
